Organism: Saccharomyces cerevisiae
Category: Metabolite Pathway / Metabolic

## Summary
The NAD biosynthesis begins with L-tryptophan interacting with oxygen through an indeleoamine 2,3-dioxygenase resulting in the release of N-formylkynurenine. This compound reacts with water through a kynurenine formamidase resulting in the release of formic acid, a hydrogen ion andL-kynurenine. The latter compound reacts with oxygen, hydrogen ion, NADPH through a kynurenine 3-monoxygenase resulting in the release of water, NADP and 3-hydroxy-L-kynurenine. The latter compound reacts with water through a kynureninase resulting in the release of L-alanine, hydrogen ion and 3-hydroxyanthranillic acid. The latter compound reacts with oxygen through a 3-hydroxyanthranilate 3,4-dioxygenase resulting in the release of hydrogen ion and 3-amino-3-carboxymuconic acid semialdehyde. The latter compound then spontaneously releases water and quinolinic acid. Quinolinic acid reacts with PRPP and hydrogen ion through a nicotinate-nucleotide pyrophosphorylase resulting in the release of carbon dioxide, pyrophosphate and nicotinate beta-D-ribonucleotide. Nicotinate beta-D-ribonucleotide can also result from two other set of reactions: a) Nicotinate D-ribonucleoside being phosphorylated through an ATP dependent nicotinamide riboside kinase resulting in the release of ADP, hydrogen ion and nicotinate beta-D-ribonucleotide. b) nicotinamide riboside react with water through uridine nucleosidase resulting in the release of D-Ribose, hydrogen ion and niacinamide. Niacinamide react with water through nicotinamidase resulting in the release of ammonium and nicotinic acid. Nicotinic acid reacts with PRPP , water and ATP through a nicotinate phosphoribosyltransferase resulting in the release of pyrophosphate, ADP, phosphaste and nicotinate beta-D-ribonucleotide. Nicotinate beta-D-ribonucleotide reacts with ATP and hydrogen ion through a nicotinamide/nicotinic acid mononucleotide adenylyltransferase resulting in the release of pyrophosphate and nicotinic acid adenine dinucleotide. The latter compound reacts with glutamine, water, and ATP through a glutamine dependent NAD synthetase resulting in the release of pyrophosphate, AMP, hydrogen ion, glutamic acid and NAD. NAD can also be biosynthesized through a nicotinamide riboside being phosphorylated through an ATP driven nicotinamide riboside kinase resulting in the release of ADP, hydrogen ion and nicotinamide ribotide. The latter compound reacts with ATP and a hydrogen ion through a nicotinamid acid mononucleotide adenylyltransferase resulting in the release of a pyrophosphate and NAD. NAD is degraded through a NAD dependent histone deacetylase resulting in SIR2 resulting in the release of 3-O acetyl ADP-ribose and niacinamide which can be incorporated into the pathway.

## Steps
1. Nicotinamide riboside + Adenosine triphosphate => Adenosine diphosphate + Nicotinamide ribotide + Hydrogen Ion; enzyme: Nicotinamide riboside kinase (NRK1); EC 2.7.1.22,2.7.1.173
2. Nicotinamide ribotide + Hydrogen Ion + Adenosine triphosphate => NAD + Pyrophosphate; enzyme: Nicotinamide/nicotinic acid mononucleotide adenylyltransferase (NMA1, NMA2)
3. Oxygen + L-Tryptophan => N'-Formylkynurenine; enzyme: Indoleamine 2,3-dioxygenase (BNA2); EC 1.13.11.52
4. Water + N'-Formylkynurenine => Hydrogen Ion + L-Kynurenine + Formic acid; enzyme: Kynurenine formamidase (BNA7); EC 3.5.1.9
5. Hydrogen Ion + Oxygen + NADPH + L-Kynurenine => Water + NADP + 3-hydroxy-L-kynurenine; enzyme: Kynurenine 3-monooxygenase (BNA4); EC 1.14.13.9
6. Water + 3-hydroxy-L-kynurenine => Hydrogen Ion + L-Alanine + 3-Hydroxyanthranilic acid; enzyme: Kynureninase (BNA5); EC 3.7.1.3
7. Oxygen + 3-Hydroxyanthranilic acid => Hydrogen Ion + 2-Amino-3-carboxymuconic acid semialdehyde; enzyme: 3-hydroxyanthranilate 3,4-dioxygenase (BNA1); EC 1.13.11.6
8. 2-Amino-3-carboxymuconic acid semialdehyde => Water + Quinolinic acid; spontaneous
9. Quinolinic acid + Hydrogen Ion + Phosphoribosyl pyrophosphate => Carbon dioxide + Nicotinic acid mononucleotide + Pyrophosphate; enzyme: Nicotinate-nucleotide pyrophosphorylase [carboxylating] (BNA6); EC 2.4.2.19
10. Hydrogen Ion + Nicotinic acid mononucleotide + Adenosine triphosphate => Nicotinic acid adenine dinucleotide + Pyrophosphate; enzyme: Nicotinamide/nicotinic acid mononucleotide adenylyltransferase (NMA1, NMA2); EC 2.7.7.1,2.7.7.18
11. Nicotinic acid adenine dinucleotide + Water + L-Glutamine + Adenosine triphosphate => L-Glutamic acid + Hydrogen Ion + Adenosine monophosphate + NAD + Pyrophosphate; enzyme: Glutamine-dependent NAD(+) synthetase (QNS1); EC 6.3.5.1
12. Water + Nicotinamide riboside => Hydrogen Ion + Niacinamide + D-Ribose; enzyme: Uridine nucleosidase (URH1); EC 3.2.2.3
13. Water + Niacinamide => Nicotinic acid + Ammonium; enzyme: Nicotinamidase (PNC1); EC 3.5.1.19
14. Water + Nicotinic acid + Phosphoribosyl pyrophosphate + Adenosine triphosphate => Adenosine diphosphate + Nicotinic acid mononucleotide + Pyrophosphate + Phosphate; enzyme: Nicotinate phosphoribosyltransferase (NPT1); EC 6.3.4.21
15. Water + NAD + [histone]-N6-acetyl-L-lysine => Niacinamide + 3''-O-acetyl-ADP-ribose + a [histone]-L-lysine; enzyme: NAD-dependent histone deacetylase SIR2 (SIR2); EC 3.5.1.-
16. Adenosine triphosphate + Nicotinate D-ribonucleoside => Adenosine diphosphate + Hydrogen Ion + nicotinate β-D-ribonucleotide; enzyme: Nicotinamide riboside kinase (NRK1)

## Proteins
Glutamine-dependent NAD(+) synthetase (QNS1, P38795); Nicotinate-nucleotide pyrophosphorylase [carboxylating] (BNA6, P43619); Nicotinamide/nicotinic acid mononucleotide adenylyltransferase 2 (NMA2, P53204); Nicotinamide/nicotinic acid mononucleotide adenylyltransferase 1 (NMA1, Q06178); Nicotinamidase (PNC1, P53184); Nicotinate phosphoribosyltransferase (NPT1, P39683); NAD-dependent histone deacetylase SIR2 (SIR2, P06700); Uridine nucleosidase (URH1, Q04179); Kynurenine formamidase (BNA7, Q04066); Kynurenine 3-monooxygenase (BNA4, P38169); Nicotinamide riboside kinase (NRK1, P53915); Indoleamine 2,3-dioxygenase (BNA2, P47125); Kynureninase (BNA5, Q05979); 3-hydroxyanthranilate 3,4-dioxygenase (BNA1, P47096); [histone]-N6-acetyl-L-lysine

## Metabolites
2-Amino-3-carboxymuconic acid semialdehyde; 3''-O-acetyl-ADP-ribose; 3-Hydroxyanthranilic acid; 3-hydroxy-L-kynurenine; Adenosine diphosphate; Adenosine monophosphate; Adenosine triphosphate; Ammonium; Carbon dioxide; D-Ribose; Formic acid; Hydrogen Ion; L-Alanine; L-Glutamic acid; L-Glutamine; L-Kynurenine; L-Tryptophan; N'-Formylkynurenine; NAD; NADP; NADPH; Niacinamide; Nicotinamide riboside; Nicotinamide ribotide; Nicotinate D-ribonucleoside; Nicotinic acid; Nicotinic acid adenine dinucleotide; Nicotinic acid mononucleotide; Oxygen; Phosphate; Phosphoribosyl pyrophosphate; Pyrophosphate; Quinolinic acid; Water; a [histone]-L-lysine; nicotinate β-D-ribonucleotide

## References
PMID 14977569, PMID 12062417, PMID 12736687, PMID 12972620, PMID 12111094, PMID 18321072, PMID 8686379, PMID 7670463, PMID 9169871, PMID 24374639, PMID 10428462, PMID 9169869, PMID 12597897, PMID 8091229

Pathway: NAD Metabolism (SMP0002338, PW002421)